Participants:
- dodecanoyl-CoA [lauroyl-CoA(4−)]: CHEBI:57375; formula C33H54N7O17P3S, charge -4; SMILES CCCCCCCCCCCC(=O)SCCNC(=O)CCNC(=O)[C@H](O)C(C)(C)COP(=O)([O-])OP(=O)([O-])OC[C@H]1O[C@@H](n2cnc3c(N)ncnc32)[C@H](O)[C@@H]1OP(=O)([O-])[O-]
- acetyl-CoA [acetyl-CoA(4−)]: CHEBI:57288; formula C23H34N7O17P3S, charge -4; SMILES CC(=O)SCCNC(=O)CCNC(=O)[C@H](O)C(C)(C)COP(=O)([O-])OP(=O)([O-])OC[C@H]1O[C@@H](n2cnc3c(N)ncnc32)[C@H](O)[C@@H]1OP(=O)([O-])[O-]
- 3-oxotetradecanoyl-CoA [3-oxotetradecanoyl-CoA(4−)]: CHEBI:62543; formula C35H56N7O18P3S, charge -4; SMILES CCCCCCCCCCCC(=O)CC(=O)SCCNC(=O)CCNC(=O)[C@H](O)C(C)(C)COP(=O)([O-])OP(=O)([O-])OC[C@H]1O[C@@H](n2cnc3c(N)ncnc32)[C@H](O)[C@@H]1OP(=O)([O-])[O-]
- CoA [coenzyme A(4−)]: CHEBI:57287; formula C21H32N7O16P3S, charge -4; SMILES CC(C)(COP(=O)([O-])OP(=O)([O-])OC[C@H]1O[C@@H](n2cnc3c(N)ncnc32)[C@H](O)[C@@H]1OP(=O)([O-])[O-])[C@@H](O)C(=O)NCCC(=O)NCCS
Reaction SMILES (left to right): CCCCCCCCCCCC(=O)SCCNC(=O)CCNC(=O)[C@H](O)C(C)(C)COP(=O)([O-])OP(=O)([O-])OC[C@H]1O[C@@H](N2C=NC3=C2N=CN=C3N)[C@H](O)[C@@H]1OP(=O)([O-])[O-].CC(=O)SCCNC(=O)CCNC(=O)[C@H](O)C(C)(C)COP(=O)([O-])OP(=O)([O-])OC[C@H]1O[C@@H](N2C=NC3=C2N=CN=C3N)[C@H](O)[C@@H]1OP(=O)([O-])[O-]>>CCCCCCCCCCCC(=O)CC(=O)SCCNC(=O)CCNC(=O)[C@H](O)C(C)(C)COP(=O)([O-])OP(=O)([O-])OC[C@H]1O[C@@H](N2C=NC3=C2N=CN=C3N)[C@H](O)[C@@H]1OP(=O)([O-])[O-].CC(C)(COP(=O)([O-])OP(=O)([O-])OC[C@H]1O[C@@H](N2C=NC3=C2N=CN=C3N)[C@H](O)[C@@H]1OP(=O)([O-])[O-])[C@@H](O)C(=O)NCCC(=O)NCCS
Status: approved, chemically balanced.

Enzymes curated in Swiss-Prot (17 proteins, 8 organisms):
- Homo sapiens (Human): ACAA1, 3-ketoacyl-CoA thiolase, peroxisomal (P09110; physiological direction right-to-left; by similarity); SCP2, Sterol carrier protein 2 (P22307; physiological direction right-to-left; by similarity); HADHB, Trifunctional enzyme subunit beta, mitochondrial (P55084; physiological direction right-to-left; experimental; PMID:1550553)
- Rattus norvegicus (Rat): Acaa1b, 3-ketoacyl-CoA thiolase B, peroxisomal (P07871; physiological direction right-to-left; by similarity); Scp2, Sterol carrier protein 2 (P11915; physiological direction right-to-left; experimental; PMID:8063752, PMID:9325339); Acaa1a, 3-ketoacyl-CoA thiolase A, peroxisomal (P21775; physiological direction right-to-left; experimental; PMID:9325339); Hadhb, Trifunctional enzyme subunit beta, mitochondrial (Q60587; physiological direction right-to-left; by similarity)
- Bos taurus (Bovine): HADHB, Trifunctional enzyme subunit beta, mitochondrial (O46629; physiological direction right-to-left; by similarity); SCP2, Sterol carrier protein 2 (P07857; physiological direction right-to-left; by similarity)
- Gallus gallus (Chicken): SCP2, Sterol carrier protein 2 (Q07598; physiological direction right-to-left; by similarity)
- Macaca fascicularis (Crab-eating macaque) (Cynomolgus monkey): HADHB, Trifunctional enzyme subunit beta, mitochondrial (Q8HXX4; physiological direction right-to-left; by similarity)
- Mus musculus (Mouse): Scp2, Sterol carrier protein 2 (P32020; physiological direction right-to-left; by similarity); Acaa1b, 3-ketoacyl-CoA thiolase B, peroxisomal (Q8VCH0; physiological direction right-to-left; by similarity); Acaa1a, 3-ketoacyl-CoA thiolase A, peroxisomal (Q921H8; physiological direction right-to-left; by similarity); Hadhb, Trifunctional enzyme subunit beta, mitochondrial (Q99JY0; physiological direction right-to-left; by similarity)
- Oryctolagus cuniculus (Rabbit): SCP2, Sterol carrier protein 2 (O62742; physiological direction right-to-left; by similarity)
- Pan troglodytes (Chimpanzee): HADHB, Trifunctional enzyme subunit beta, mitochondrial (Q5R1W7; physiological direction right-to-left; by similarity)

Literature: PMID:1550553, PMID:9325339

These participants make up RHEA:31091: dodecanoyl-CoA + acetyl-CoA = 3-oxotetradecanoyl-CoA + CoA
Gene Ontology function: GO:0003988 acetyl-CoA C-acyltransferase activity
Cross-references: Reactome R-HSA-77271.4; KEGG R03858
Specific form of: a long-chain fatty acyl-CoA + acetyl-CoA = a long-chain 3-oxo-fatty acyl-CoA + CoA (RHEA:78899)
